Organism: Meyerozyma guilliermondii (strain ATCC 6260 / CBS 566 / DSM 6381 / JCM 1539 / NBRC 10279 / NRRL Y-324) (Yeast) (Candida guilliermondii)

Member: Phosphatidylethanolamine N-methyltransferase, gene CHO2, UniProt A5DL79, EC 2.1.1.17
  a 1,2-diacyl-sn-glycero-3-phosphoethanolamine + S-adenosyl-L-methionine = a 1,2-diacyl-sn-glycero-3-phospho-N-methylethanolamine + S-adenosyl-L-homocysteine + H(+) [RHEA:11164]
  Location: Endoplasmic reticulum membrane; Multi-pass membrane protein
  Function: Catalyzes the first step of the methylation pathway of phosphatidylcholine biosynthesis, the SAM-dependent methylation of phosphatidylethanolamine (PE) to phosphatidylmonomethylethanolamine (PMME).
  Evidence for the pathway: by sequence model

Pathway: phosphatidylcholine biosynthesis (phospholipid metabolism) in Meyerozyma guilliermondii (strain ATCC 6260 / CBS 566 / DSM 6381 / JCM 1539 / NBRC 10279 / NRRL Y-324) (Yeast) (Candida guilliermondii).
